Polypeptide chain elongation in Shigella dysenteriae serotype 1 (strain Sd197)

Class: Protein biosynthesis

Member: Elongation factor P, gene efp (SDY_4390), UniProt Q328H8
  Location: Cytoplasm
  Function: Involved in peptide bond synthesis. Alleviates ribosome stalling that occurs when 3 or more consecutive Pro residues or the sequence PPG is present in a protein, possibly by augmenting the peptidyl transferase activity of the ribosome. Modification of Lys-34 is required for alleviation.
  Evidence for the pathway: by sequence model
Member: Elongation factor protein EfpL, gene efpL (SDY_0908), UniProt Q32HX1
  Location: Cytoplasm
  Function: Involved in peptide bond synthesis. Alleviates ribosome stalling at di-proline-containing sequences; in rare cases stalled nascent peptides lacking di-Pro can also be rescued.
  Evidence for the pathway: by sequence model
